alpha-D-Man-(1->2)-alpha-D-Man-(1->3)-alpha-D-GalNAc-PP-Und (cpd47455) in ModelSEED biochemistry

formula C75H123NO22P2, charge -2, mass 1452.738; SMILES CC(=O)N[C@H]1[C@@H](OP(=O)([O-])OP(=O)([O-])OC/C=C(/C)CC/C=C(/C)CC/C=C(/C)CC/C=C(/C)CC/C=C(/C)CC/C=C(/C)CC/C=C(/C)CC/C=C(/C)CC/C=C(\C)CC/C=C(\C)CCC=C(C)C)O[C@H](CO)[C@H](O)[C@@H]1O[C@H]1O[C@H](CO)[C@@H](O)[C@H](O)[C@@H]1O[C@H]1O[C@H](CO)[C@@H](O)[C@H](O)[C@@H]1O; InChIKey MCHXEAJGYJVKIO-XSECDTJOSA-L

Synonyms: alpha-D-Man-(1->2)-alpha-D-Man-(1->3)-alpha-D-GalNAc-diphospho-ditrans,octacis-undecaprenol; alpha-D-mannopyranosyl-(1->3)-alpha-D-mannopyranosyl-(1->3)-N-acetyl-alpha-D-galactosaminyldiphospho-ditrans,octacis-undecaprenol

MetaCyc CPD-24148

Formed in:
- GDP-mannose + alpha-D-mannosyl-(1->3)-N-acetyl-alpha-D-galctosaminyl-1-diphospho-di-trans,octa-cis-undecaprenol <=> GDP + H+ + alpha-D-Man-(1->2)-alpha-D-Man-(1->3)-alpha-D-GalNAc-PP-Und (rxn60145)
Consumed in:
- UDP-D-galactopyranose + alpha-D-Man-(1->2)-alpha-D-Man-(1->3)-alpha-D-GalNAc-PP-Und <=> UDP + H+ + alpha-D-Gal-(1->6)-alpha-D-Man-(1->2)-alpha-D-Man-(1->3)-alpha-D-GalNAc-PP-Und (rxn57194)